lycopene elongase/hydratase (dihydrobisanhydrobacterioruberin-forming)
Rhea reaction RHEA:58192

Enzyme classification: EC 2.5.1.150, lycopene elongase/hydratase (dihydrobisanhydrobacterioruberin-forming)
Equation: isopentenyldehydrorhodopin + dimethylallyl diphosphate + H2O = dihydrobisanhydrobacterioruberin + diphosphate
Left side:
- isopentenyldehydrorhodopin: CHEBI:87162; formula C45H64O, charge 0; SMILES CC(C)=CCC/C(C)=C/C=C/C(C)=C/C=C/C(C)=C/C=C/C=C(C)/C=C/C=C(C)/C=C/C=C(C)/C=C/[C@H](CC=C(C)C)C(C)(C)O
- dimethylallyl diphosphate [prenyl diphosphate(3−)]: CHEBI:57623; formula C5H9O7P2, charge -3; SMILES CC(C)=CCOP(=O)([O-])OP(=O)([O-])[O-]
- H2O [water]: CHEBI:15377; formula H2O, charge 0; SMILES O
Right side:
- dihydrobisanhydrobacterioruberin: CHEBI:87161; formula C50H74O2, charge 0; SMILES CC(C)=CC[C@@H](CC/C(C)=C/C=C/C(C)=C/C=C/C(C)=C/C=C/C=C(C)/C=C/C=C(C)/C=C/C=C(C)/C=C/[C@H](CC=C(C)C)C(C)(C)O)C(C)(C)O
- diphosphate [diphosphate(3−)]: CHEBI:33019; formula HO7P2, charge -3; SMILES O=P([O-])([O-])OP(=O)([O-])O
Reaction SMILES (left to right): CC(C)=CCC/C(C)=C/C=C/C(C)=C/C=C/C(C)=C/C=C/C=C(C)/C=C/C=C(C)/C=C/C=C(C)/C=C/[C@H](CC=C(C)C)C(C)(C)O.CC(C)=CCOP(=O)([O-])OP(=O)([O-])[O-].[H]O[H]>>CC(C)=CC[C@@H](CC/C(C)=C/C=C/C(C)=C/C=C/C(C)=C/C=C/C=C(C)/C=C/C=C(C)/C=C/C=C(C)/C=C/[C@H](CC=C(C)C)C(C)(C)O)C(C)(C)O.O=P([O-])([O-])OP(=O)([O-])O
Status: approved, chemically balanced.
Cross-references: MetaCyc RXN-19166

Enzymes curated in Swiss-Prot (4 proteins, 4 organisms):
- Haloarcula japonica (strain ATCC 49778 / DSM 6131 / JCM 7785 / NBRC 101032 / NCIMB 13157 / TR-1): lyeJ, Lycopene elongase/hydratase (M0L7V9; experimental; PMID:25712483)
- Dietzia sp. (strain CQ4): lbtBC, C(50) beta-cyclic carotenoids biosynthesis protein LbtBC (A1XI30; by similarity)
- Halobacterium salinarum (strain ATCC 700922 / JCM 11081 / NRC-1) (Halobacterium halobium): lye, Lycopene elongase/hydratase (Q9HPD9; by similarity)
- Haloferax volcanii (strain ATCC 29605 / DSM 3757 / JCM 8879 / NBRC 14742 / NCIMB 2012 / VKM B-1768 / DS2) (Halobacterium volcanii): lye, Lycopene elongase/hydratase (D4GTV9; by similarity)

Literature: PMID:25712483, PMID:17008032, PMID:21840984
